Participants:
- a 1-acyl-sn-glycero-3-phospho-(1D-myo-inositol) [1-acyl-sn-glycero-3-phospho-1D-myo-inositol(1−)]: CHEBI:64771; formula C10H17O12PR, charge -1; SMILES *C(=O)OC[C@@H](O)COP(=O)([O-])O[C@@H]1[C@H](O)[C@H](O)[C@@H](O)[C@H](O)[C@H]1O
- (5Z,8Z,11Z,14Z,17Z)-eicosapentaenoyl-CoA [(5Z,8Z,11Z,14Z,17Z)-icosapentaenoyl-CoA(4−)]: CHEBI:73862; formula C41H60N7O17P3S, charge -4; SMILES CC/C=C\C/C=C\C/C=C\C/C=C\C/C=C\CCCC(=O)SCCNC(=O)CCNC(=O)[C@H](O)C(C)(C)COP(=O)([O-])OP(=O)([O-])OC[C@H]1O[C@@H](n2cnc3c(N)ncnc32)[C@H](O)[C@@H]1OP(=O)([O-])[O-]
- a 1-acyl-2-(5Z,8Z,11Z,14Z,17Z-eicosapentaenoyl)-sn-glycero-3-phospho-(1D-myo-inositol) [1-acyl-2-(5Z,8Z,11Z,14Z,17Z)-eicosapentaenoyl-sn-glycero-3-phospho-D-myo-inositol(1−)]: CHEBI:74335; formula C30H45O13PR, charge -1; SMILES *C(=O)OC[C@H](COP(=O)([O-])O[C@@H]1[C@H](O)[C@H](O)[C@@H](O)[C@H](O)[C@H]1O)OC(=O)CCC/C=C\C/C=C\C/C=C\C/C=C\C/C=C\CC
- CoA [coenzyme A(4−)]: CHEBI:57287; formula C21H32N7O16P3S, charge -4; SMILES CC(C)(COP(=O)([O-])OP(=O)([O-])OC[C@H]1O[C@@H](n2cnc3c(N)ncnc32)[C@H](O)[C@@H]1OP(=O)([O-])[O-])[C@@H](O)C(=O)NCCC(=O)NCCS
Reaction SMILES (left to right): *C(=O)OC[C@@H](O)COP(=O)([O-])O[C@@H]1[C@H](O)[C@H](O)[C@@H](O)[C@H](O)[C@H]1O.CC/C=C\C/C=C\C/C=C\C/C=C\C/C=C\CCCC(=O)SCCNC(=O)CCNC(=O)[C@H](O)C(C)(C)COP(=O)([O-])OP(=O)([O-])OC[C@H]1O[C@@H](N2C=NC3=C2N=CN=C3N)[C@H](O)[C@@H]1OP(=O)([O-])[O-]>>*C(=O)OC[C@H](COP(=O)([O-])O[C@@H]1[C@H](O)[C@H](O)[C@@H](O)[C@H](O)[C@H]1O)OC(=O)CCC/C=C\C/C=C\C/C=C\C/C=C\C/C=C\CC.CC(C)(COP(=O)([O-])OP(=O)([O-])OC[C@H]1O[C@@H](N2C=NC3=C2N=CN=C3N)[C@H](O)[C@@H]1OP(=O)([O-])[O-])[C@@H](O)C(=O)NCCC(=O)NCCS
Status: approved, chemically balanced.

Enzymes curated in Swiss-Prot (1 proteins, 1 organisms):
- Caenorhabditis elegans: mboa-7, Membrane-bound acylglycerophosphatidylinositol O-acyltransferase mboa-7 (Q19468; physiological direction left-to-right; experimental; PMID:18094042)

Literature: PMID:18094042

These participants make up RHEA:37011: a 1-acyl-sn-glycero-3-phospho-(1D-myo-inositol) + (5Z,8Z,11Z,14Z,17Z)-eicosapentaenoyl-CoA = a 1-acyl-2-(5Z,8Z,11Z,14Z,17Z-eicosapentaenoyl)-sn-glycero-3-phospho-(1D-myo-inositol) + CoA
Specific form of: a 1-acyl-sn-glycero-3-phospho-(1D-myo-inositol) + an acyl-CoA = a 1,2-diacyl-sn-glycero-3-phospho-(1D-myo-inositol) + CoA (RHEA:33195)
